MNXR136899: 2enoyl-acp reductase (c18:0)

Reaction: NADH (MNXM10) + (2E)-Octadecenoyl-[acp] (MNXM728719) = octadenoyl-acp (MNXM6365) + NAD(+) (MNXM8)
Not balanced or not checked.
Compounds:
- NADH (MNXM10; chebi:57945), C21H27N7O14P2, charge -2, SMILES NC(=O)C1=CN([C@@H]2O[C@H](COP(=O)([O-])OP(=O)([O-])OC[C@H]3O[C@@H](N4C=NC5=C4N=CN=C5N)[C@H](O)[C@@H]3O)[C@@H](O)[C@H]2O)C=CC1
- (2E)-Octadecenoyl-[acp] (MNXM728719; seedM:cpd14940)
- octadenoyl-acp (MNXM6365; seedM:cpd16629)
- NAD(+) (MNXM8; chebi:57540), C21H26N7O14P2, charge -1, SMILES NC(=O)C1=CC=C[N+]([C@@H]2O[C@H](COP(=O)([O-])OP(=O)([O-])OC[C@H]3O[C@@H](N4C=NC5=C4N=CN=C5N)[C@H](O)[C@@H]3O)[C@@H](O)[C@H]2O)=C1

The same reaction in each source database:
- ModelSEED rxn12322 (2enoyl-acp reductase (c18:0); C18:0-2ENOYLACP-REDUCTASE-RXN): NADH + (2E)-Octadecenoyl-[acp] = NAD + octadenoyl-acp
